TrpM, N-Methyltransferase (MITE MITE0000522; uniprot A0A346RP51, genpept AXS67848.1)

Organism: Psilocybe serbica
Cofactors: SAM
Iterative L-tryptophan N-methyltransferase

Reaction 1: methylation. TrpM catalyzes N-methylation of L-tryptophan to produce L-abrine (N-alpha-methyl-L-tryptophan)
  NC(Cc1c[nH]c2ccccc12)C(=O)O => CNC(Cc1c[nH]c2ccccc12)C(=O)O (TrpM methyltransferase catalyzes iterative N-methylations to produce L-abrine (N-alpha-methyl-L-tryptophan), N,N-alpha-dimethyl-L-tryptophan and L-hypaphorine (N,N,N-alpha-trimethyl-L-tryptophan). TrpM can also N-methylate the non-native amino acid substrate, 4-hydroxytryptophan.) [intermediate]
  reaction SMARTS: [#7:1]-[#6:2](-[#6:13](-[#8:15])=[#8:14])-[#6:3]-[#6:4]1:[#6:8]2:[#6:9]:[#6:10]:[#6:11]:[#6:12]:[#6:7]:2:[#7:6]:[#6:5]:1>>[#6:2](-[#7:1]-[#6])(-[#6:13](-[#8:15])=[#8:14])-[#6:3]-[#6:4]1:[#6:8]2:[#6:9]:[#6:10]:[#6:11]:[#6:12]:[#6:7]:2:[#7:6]:[#6:5]:1
  Rhea 80771
  evidence: In vitro assay; doi:10.1002/cbic.201800336
Reaction 2: methylation. TrpM catalyzes N-methylation of L-abrine (N-alpha-methyl-L-tryptophan) to form N,N-alpha-dimethyl-L-tryptophan
  CNC(Cc1c[nH]c2ccccc12)C(=O)O => CN(C)C(Cc1c[nH]c2ccccc12)C(=O)O [intermediate]
  reaction SMARTS: [#6:1]-[#7:2]-[#6:3](-[#6:14](-[#8:16])=[#8:15])-[#6:4]-[#6:5]1:[#6:13]2:[#6:8](:[#6:9]:[#6:10]:[#6:11]:[#6:12]:2):[#7:7]:[#6:6]:1>>[#6:1]-[#7:2](-[#6])-[#6:3](-[#6:14](-[#8:16])=[#8:15])-[#6:4]-[#6:5]1:[#6:13]2:[#6:8](:[#6:9]:[#6:10]:[#6:11]:[#6:12]:2):[#7:7]:[#6:6]:1
  Rhea 80847
  evidence: In vitro assay; doi:10.1002/cbic.201800336
Reaction 3: methylation. TrpM catalyzes N-methylation of N,N-alpha-dimethyl-L-tryptophan to yield L-hypaphorine (N,N,N-alpha-trimethyl-L-tryptophan)
  CN(C)C(Cc1c[nH]c2ccccc12)C(=O)O => C[N+](C)(C)C(Cc1c[nH]c2ccccc12)C(=O)O
  reaction SMARTS: [#6]-[#7](-[#6:4](-[#6:8]-[#6:9]1:[#6:17]:[#7:16]:[#6:11]2:[#6:12]:[#6:13]:[#6:14]:[#6:15]:[#6:10]:1:2)-[#6:5](=[#8:7])-[#8:6])-[#6]>>[#6]-[#7;+](-[#6])(-[#6:4](-[#6:8]-[#6:9]1:[#6:17]:[#7:16]:[#6:11]2:[#6:12]:[#6:13]:[#6:14]:[#6:15]:[#6:10]:1:2)-[#6:5](=[#8:7])-[#8:6])-[#6]
  Rhea 80851
  evidence: In vitro assay; doi:10.1002/cbic.201800336

References: doi:10.1002/cbic.201800336, doi:10.1002/btpr.3492